MNXR207064: reaction in the MetaNetX namespace

Reaction: UDP-N-acetyl-alpha-D-glucosamine + 2 H(+) = UDP-N-acetyl-D-mannosamine
Mass and charge balanced.
Compounds:
- UDP-N-acetyl-alpha-D-glucosamine (MNXM1104529; chebi:57705), C17H25N3O17P2, charge -2, SMILES CC(=O)N[C@H]1[C@@H](OP(=O)([O-])OP(=O)([O-])OC[C@H]2O[C@@H](N3C=CC(=O)NC3=O)[C@H](O)[C@@H]2O)O[C@H](CO)[C@@H](O)[C@@H]1O
- H(+) (MNXM1; mnx:PROTON), H, charge 1, SMILES [H+]
- UDP-N-acetyl-D-mannosamine (MNXM736709; hmdb:HMDB0013112), C17H27N3O17P2, charge 0, SMILES CC(=O)N[C@H]1C(OP(=O)(O)OP(=O)(O)OC[C@@H]2O[C@H](N3C=CC(=O)NC3=O)[C@@H](O)[C@H]2O)O[C@@H](CO)[C@H](O)[C@H]1O

The same reaction in each source database:
- VMH UAG2E: UDP-N-acetyl-alpha-D-glucosamine(2-) => UDP-N-acetyl-D-mannosamine
